RHEA:87579: thioglycolate + ATP + CoA = thioglycolyl-CoA + ADP + phosphate

Left side:
- thioglycolate [thioglycolate(1−)]: CHEBI:30066; formula C2H3O2S, charge -1; SMILES O=C([O-])CS
- ATP [ATP(4−)]: CHEBI:30616; formula C10H12N5O13P3, charge -4; SMILES Nc1ncnc2c1ncn2[C@@H]1O[C@H](COP(=O)([O-])OP(=O)([O-])OP(=O)([O-])[O-])[C@@H](O)[C@H]1O
- CoA [coenzyme A(4−)]: CHEBI:57287; formula C21H32N7O16P3S, charge -4; SMILES CC(C)(COP(=O)([O-])OP(=O)([O-])OC[C@H]1O[C@@H](n2cnc3c(N)ncnc32)[C@H](O)[C@@H]1OP(=O)([O-])[O-])[C@@H](O)C(=O)NCCC(=O)NCCS
Right side:
- thioglycolyl-CoA [thioglycolyl-CoA(4-)]: CHEBI:747811; formula C23H34N7O17P3S2, charge -4
- ADP [ADP(3−)]: CHEBI:456216; formula C10H12N5O10P2, charge -3; SMILES Nc1ncnc2c1ncn2[C@@H]1O[C@H](COP(=O)([O-])OP(=O)([O-])[O-])[C@@H](O)[C@H]1O
- phosphate [hydrogenphosphate]: CHEBI:43474; formula HO4P, charge -2; SMILES O=P([O-])([O-])O
Status: approved, chemically balanced.

Enzymes curated in Swiss-Prot (2 proteins, 1 organisms):
- Thermococcus kodakarensis (strain ATCC BAA-918 / JCM 12380 / KOD1) (Pyrococcus kodakaraensis (strain KOD1)): TK0944, Acyl-CoA synthetase [ADP-forming] III subunit alpha (Q5JIA8; experimental; PMID:24163338); TK0943, Acyl-CoA synthetase [ADP-forming] subunit beta (Q5JIA9; experimental; PMID:24163338)

Literature: PMID:24163338
